Taurine and hypotaurine metabolism in Rothia mucilaginosa ATCC 25296
Subsystem of iRM23NL: Genome-scale metabolic model of Rothia mucilaginosa DSM20746 (BioModels MODEL2310240001), a genome-scale metabolic model of Rothia mucilaginosa ATCC 25296. It holds 2 reactions and 1 gene.

- Acetate + ATP ⇌ Acetyl phosphate + ADP in the cytosol. Acetate kinase (EC 2.7.2.1, 2.7.2.15), encoded by ROTMU0001_RS01130.
- L-Cysteine + O2 → 3-Sulfino-L-alanine + H+ in the cytosol. Cysteine oxidase (EC 1.13.11.20), no gene assigned.